Organism: Homo sapiens
Source: DisGeNet, disease

Members (67):
- ACTA2, AFP, AHR, ALAD, ALOX5AP, ALPL, AMACR, ASAH2, ATP7B, BCL2L1, CCK, CCL2, CCR1, CCR2, CD3D, CD79B, CD86, COL3A1, CRISPLD2, CSF3, CYP1A2, CYP7B1, DDAH1, ENO3, GABRR2, GGT1, GNG8, GPT, GRK5, HK3, HMOX1, HPGDS, HSPA1A, IL11, IL1R2, IL1RAP, IL9R, ITGB6, JUP, LAT, LTB4R, MMP9, MTHFR, NFKB1, NOS2, NPC1, NQO1, NR1H4, NRP1, RAC1
- RNASE6, SC5D, SCO1, SERPINA1, SOCS1, SOCS3, SOD1, SRSF5, ST8SIA1, SULT1E1, TGM1, TIMP3, TM4SF4, TNF, TREM1, TXN, TYROBP

Category: Liver Dysfunction